MNXR206905: reaction in the MetaNetX namespace

Reaction: Sm (D18:1/18:1), Sphingomyelin (MNXM1560751) [side 1] + H(+) (MNXM1) [side 2] + ADP (MNXM40333) [side 2] + phosphate (MNXM9) [side 2] = Sm (D18:1/18:1), Sphingomyelin (MNXM1560751) [side 2] + ATP (MNXM3) [side 2] + H2O (WATER) [side 2]
Mass and charge balanced. Transport between compartments.
Compounds:
- Sm (D18:1/18:1), Sphingomyelin (MNXM1560751; vmhM:sphmyln181181_hs), C41H82N2O6P, charge 1, SMILES CCCCCCCCC=CCCCCCCCC(O)=NC(COP(=O)(O)OCC[N+](C)(C)C)C(O)C=CCCCCCCCCCCCCC
- H(+) (MNXM1; mnx:PROTON), H, charge 1, SMILES [H+]
- ADP (MNXM40333; chebi:456216), C10H12N5O10P2, charge -3, SMILES NC1=NC=NC2=C1N=CN2[C@@H]1O[C@H](COP(=O)([O-])OP(=O)([O-])[O-])[C@@H](O)[C@H]1O
- phosphate (MNXM9; chebi:43474), HO4P, charge -2, SMILES [H]OP(=O)([O-])[O-]
- ATP (MNXM3; chebi:30616), C10H12N5O13P3, charge -4, SMILES NC1=NC=NC2=C1N=CN2[C@@H]1O[C@H](COP(=O)([O-])OP(=O)([O-])OP(=O)([O-])[O-])[C@@H](O)[C@H]1O
- H2O (WATER; mnx:WATER), H2O, charge 0, SMILES [H]O[H]

The same reaction in each source database:
- VMH SPHMYLN181181_hs_ATPt: Water [cytosol] + ATP [cytosol] + Sm (D18:1/18:1), Sphingomyelin [cytosol] => h [cytosol] + ADP [cytosol] + hydrogenphosphate [cytosol] + Sm (D18:1/18:1), Sphingomyelin [extracellular]
